xenolozoyenone biosynthetic gene cluster from Glarea lozoyensis (MIBiG BGC0001187)

Organism: Glarea lozoyensis (NCBI taxon 101852)
Biosynthetic class: NRPS, Type I (thioesterases glnrps7); PKS, Iterative type I
Locus: KM603664.1. Evidence linking the locus to the compound: Heterologous expression; Gene expression correlated with compound production
Annotation: completeness partial, quality questionable.

Compounds
xenolozoyenone: C17H23NO4, 305.1627 Da; SMILES CCCCCC/C=C/C=C/C=C/C(O)=C1C(N(O)CC/1=O)=O; structure evidence: NMR; Mass spectrometry

Genes, in cluster order
glpks3 (AKL78824.1; 3006 aa, + strand): GLPKS3. predicted role: biosynthetic; domain order PKS_KS(Iterative-KS) - PKS_AT - PKS_DH - PKS_ER - PKS_KR - PKS_PP - Condensation_LCL
glnrps7 (AKL78825.1; 887 aa, + strand): GLNRPS7. predicted role: biosynthetic; domain order AMP-binding - PCP - TD

Assembly line
Module 1 on glpks3 (PKS modular): ketosynthase - acyltransferase - dehydratase - enoylreductase - ketoreductase - ACP. iterative
Module 2 on glnrps7 (NRPS type1): condensation - adenylation selecting glycine [Structure-based inference]

Operon: glpks3, glnrps7 (RACE)

References: PMID 26081635